Research strategy
Remote Ischemia Postconditioning Mitigates Hippocampal Neuron Impairment by Modulating Cav1.2-CaMKIIα-Aromatase Signaling After Global Cerebral Ischemia in Ovariectomized Rats. Lu Wang, et al. Mol Neurobiol. 2024 Feb 6;61(9). PMC11339123, F8

Schematic representation of the research strategy. Global cerebral ischemia (GCI) in rats can cause an increase in the CaV1.2-CaMKIIα signaling pathway in the hippocampus CAl region, resulting in the inhibition of BDE2 biosynthesis and downregulation of pro-survival pathways AKT, ERK1/2, and CREB, while also promoting A1-astrocyte activity. However, the performance of RIP after GCI significantly reverses these damages, increased protein levels of BDNF, synaptic protein PSD95, spinophlin, A2-astrocyte, and ultimately mitigated cognitive dysfunction. The research also utilized an aromatase specific inhibitor letrozole and an inhibitor peptide TatCN21 of CaMlKllα activity to confirm that RIP can induce aromatase-BDE2 through CaV1.2-CaMlKllα signaling and has beneficial effects on astrocytes

Text mining of the figure suggests these Homo sapiens genes: AGFG1, RIPK1, DCAF1, RPAIN, CACNA1C, CAMK2G, AKT1, AKT2, AKT3, CREB1, CREB3, CREB5, CREB3L1, CREB3L2, CREB3L3, CREB3L4, CREM, ATF1, ATF2, EPHB2, MAPK1, MAPK3, C3, ADRA1D, BDNF, BDNF-AS, DLG4
